7alpha,12alpha-dihydroxycholest-4-en-3-one + NADPH + H(+) = 7alpha,12alpha-dihydroxy-5beta-cholestan-3-one + NADP(+)
Rhea reaction RHEA:46632

Left side:
- 7alpha,12alpha-dihydroxycholest-4-en-3-one [7α,12α-dihydroxycholest-4-en-3-one]: CHEBI:28477; formula C27H44O3, charge 0; SMILES CC(C)CCC[C@@H](C)[C@H]1CC[C@H]2[C@@H]3[C@H](O)CC4=CC(=O)CC[C@]4(C)[C@H]3C[C@H](O)[C@]12C
- NADPH [NADPH(4−)]: CHEBI:57783; formula C21H26N7O17P3, charge -4; SMILES NC(=O)C1=CN([C@@H]2O[C@H](COP(=O)([O-])OP(=O)([O-])OC[C@H]3O[C@@H](n4cnc5c(N)ncnc54)[C@H](OP(=O)([O-])[O-])[C@@H]3O)[C@@H](O)[C@H]2O)C=CC1
- H(+) [hydron]: CHEBI:15378; formula H, charge 1; SMILES [H+]
Right side:
- 7alpha,12alpha-dihydroxy-5beta-cholestan-3-one [7α,12α-dihydroxy-5β-cholestan-3-one]: CHEBI:2288; formula C27H46O3, charge 0; SMILES CC(C)CCC[C@@H](C)[C@H]1CC[C@H]2[C@@H]3[C@H](O)C[C@@H]4CC(=O)CC[C@]4(C)[C@H]3C[C@H](O)[C@]12C
- NADP(+) [NADP(3−)]: CHEBI:58349; formula C21H25N7O17P3, charge -3; SMILES NC(=O)c1ccc[n+]([C@@H]2O[C@H](COP(=O)([O-])OP(=O)([O-])OC[C@H]3O[C@@H](n4cnc5c(N)ncnc54)[C@H](OP(=O)([O-])[O-])[C@@H]3O)[C@@H](O)[C@H]2O)c1
Reaction SMILES (left to right): [H][C@@]12CC[C@]([H])([C@H](C)CCCC(C)C)[C@@]1(C)[C@@H](O)C[C@@]1([H])[C@@]2([H])[C@H](O)C/C2=C/C(=O)CC[C@@]21C.NC(=O)C1=CN([C@@H]2O[C@H](COP(=O)([O-])OP(=O)([O-])OC[C@H]3O[C@@H](N4C=NC5=C4N=CN=C5N)[C@H](OP(=O)([O-])[O-])[C@@H]3O)[C@@H](O)[C@H]2O)C=CC1.[H+]>>[H][C@@]12CC(=O)CC[C@]1(C)[C@@]1([H])C[C@H](O)[C@@]3(C)[C@@]([H])(CC[C@]3([H])[C@H](C)CCCC(C)C)[C@]1([H])[C@H](O)C2.NC(=O)C1=CC=C[N+]([C@@H]2O[C@H](COP(=O)([O-])OP(=O)([O-])OC[C@H]3O[C@@H](N4C=NC5=C4N=CN=C5N)[C@H](OP(=O)([O-])[O-])[C@@H]3O)[C@@H](O)[C@H]2O)=C1
Status: approved, chemically balanced.
Gene Ontology function: GO:0047787 Delta4-3-oxosteroid 5beta-reductase activity
Cross-references: Reactome R-HSA-192067.3
Specific form of: a 3-oxo-5beta-steroid + NADP(+) = a 3-oxo-Delta(4)-steroid + NADPH + H(+) (RHEA:54412)

Enzymes curated in Swiss-Prot (4 proteins, 4 organisms):
- Homo sapiens (Human): AKR1D1, Aldo-keto reductase family 1 member D1 (P51857; physiological direction left-to-right; experimental; PMID:21255593)
- Mus musculus (Mouse): Akr1d1, Aldo-keto reductase family 1 member D1 (Q8VCX1; physiological direction left-to-right; by similarity)
- Oryctolagus cuniculus (Rabbit): AKR1D1, Aldo-keto reductase family 1 member D1 (Q9TV64; physiological direction left-to-right; by similarity)
- Rattus norvegicus (Rat): Akr1d1, Aldo-keto reductase family 1 member D1 (P31210; physiological direction left-to-right; by similarity)

Literature: PMID:7508385
